Signaling pathways that activate CREB
The Pleiotropic Face of CREB Family Transcription Factors. Md. Arifur Rahman Chowdhury, et al. Mol Cells. 2023 Jul 31;46(7). PMC10336275, F1

Upon ligand binding, G protein-coupled receptors (GPCRs) can activate adenylyl cyclase (AC), converting ATP to cAMP that activates protein kinase A (PKA). The phosphorylation of CREB by PKA can promote target gene transcription through binding to cAMP response element (CRE). In addition, forskolin significantly induce activation of CREB by the stimulation of adenylyl cyclase. The binding of growth factors to receptor tyrosine kinases (RTKs) stimulates the activation of multiple protein kinases including MSK1, p90RSK, and AKT, which is then followed by phosphorylation and activation of CREB. In contrast, GSK3β-mediated phosphorylation can lead to inactivation of CREB. Stress inducers also activate CREB via p38 and MSK1. Furthermore, calcium influx via the calcium channels and NMDA receptors results in the activation of Ca2+/CaMKs, such as CaMKII and CaMKIV, and PKA, upregulating CREB-target gene expression. CREB, cAMP responsive element-binding protein.

Automatic matches of the figure's words to Homo sapiens gene names (unchecked): FZD4, NMUR1, LPAR3, LGR6, MRGPRX3, MRGPRX4, GPR151, OXER1, GPRC6A, MRGPRX1, VN1R17P, GPR166P, GRM1, GRM2, GRM3, GRM4, GRM5, GRM6, GRM7, GRM8, CASR, GABBR1, GABBR2, GPR156, GPR158, GPR179, GPRC5A, GPRC5B, GPRC5C, GPRC5D, CRK, MAPK14, MAPK1, AIMP2, GRAP2, AHSA1, POLDIP2, MAPK11, MAPK12, MAPK13, KRAS, HRAS, NRAS, ADCY1, ADCY2, ADCY3, ADCY4, ADCY5, ADCY6, ADCY7, ADCY8, ADCY9, ADCY10, PIK3CA, PIK3CB, PIK3CD, PIK3CG, PIK3R3, PIK3R4, PIK3R5, PIK3R6, PIK3R1, PIK3R2, ZHX2, ARAF, BRAF, RAF1, CAMKK2, MAP2K7, MAP2K1, MAP2K2, CAMK2G, CAMK4, EPHB2, MAPK3, PRKAR1A, PRKAR1B, PRKAR2A, PRKAR2B, PRKACA, PRKACB, PRKACG, AKT1, AKT2, AKT3, RPS6KA1, RPS6KA2, RPS6KA3, RPS6KA4, RPS6KA5, RPS6KA6, GSK3A, GSK3B, CREB1, CREB3, CREB5, CREB3L1, CREB3L2, CREB3L3, CREB3L4, CREM, ATF1, ATF2, CAMP
